MNXR120918: bacteriochlorophyllide d C-20 methyltransferase

Reaction: S-adenosyl-L-homocysteine (MNXM1102167) + (31R)-8,12-diethylbacteriochlorophyllide c (MNXM163620) + H(+) (MNXM1) = S-adenosyl-L-methionine (MNXM1363767) + (31R)-8,12-diethylbacteriochlorophyllide d (MNXM163621)
Mass and charge balanced.
Compounds:
- S-adenosyl-L-homocysteine (MNXM1102167; chebi:57856), C14H20N6O5S, charge 0, SMILES NC1=NC=NC2=C1N=CN2[C@@H]1O[C@H](CSCC[C@H]([NH3+])C(=O)[O-])[C@@H](O)[C@H]1O
- (31R)-8,12-diethylbacteriochlorophyllide c (MNXM163620; metacycM:CPD-18860), C35H36MgN4O4, charge -2, SMILES CCC1=C(C)C2=CC3=C([C@@H](C)O)C(C)=C4C(C)=C5[C@@H](C)[C@H](CCC(=O)[O-])C6=N5~[Mg]5(N7C(=CC1=N2~5)C(CC)=C1C(=O)[CH-]C6=C17)N34
- H(+) (MNXM1; mnx:PROTON), H, charge 1, SMILES [H+]
- S-adenosyl-L-methionine (MNXM1363767; chebi:59789), C15H23N6O5S, charge 1, SMILES C[S+](CC[C@H]([NH3+])C(=O)[O-])C[C@H]1O[C@@H](N2C=NC3=C2N=CN=C3N)[C@H](O)[C@@H]1O
- (31R)-8,12-diethylbacteriochlorophyllide d (MNXM163621; metacycM:CPD-18848), C34H34MgN4O4, charge -2, SMILES CCC1=C(C)C2=CC3=C([C@@H](C)O)C(C)=C4C=C5[C@@H](C)[C@H](CCC(=O)[O-])C6=N5~[Mg]5(N43)N3C(=CC1=N2~5)C(CC)=C1C(=O)[CH-]C6=C13
EC numbers: 2.1.1.333 (bacteriochlorophyllide d C-20 methyltransferase)

The same reaction in each source database:
- MetaCyc RXN-17443: S-adenosyl-L-methionine + (31R)-8,12-diethylbacteriochlorophyllide d => S-adenosyl-L-homocysteine + (31R)-8,12-diethylbacteriochlorophyllide c + H+
